Schematic presentation of ROS scavenging pathway in chloroplasts
Salinity Response in Chloroplasts: Insights from Gene Characterization. Jinwei Suo, et al. Int J Mol Sci. 2017 May;18(5):1011. PMC5454924, F1

Schematic presentation of ROS scavenging pathway in chloroplasts. (A) Water–Water cycle; (B) Stromal AsA–GSH cycle; (C) Trx/Prx pathway; (D) Non-enzymatic scavenging system; (E) Other ROS scavenging process. The solid line indicates a single-step reaction, and a dotted line indicates the movement of molecules. Substrates and products are in black font, proteins are in blue bold font, and P in a blue circle indicates phosphorylated protein. Abbreviations: ABC1K, activity of bc1 complex-like kinase; APX/tAPX, ascorbate peroxidase/thylakoid ascorbate peroxidase; AsA, ascorbate; Cu/Zn SOD, copper/zinc superoxide dismutase; Cytb6f, cytochrome b6f complex; DHA, dehydroascorbate; DHAR, dehydroascorbate reductase; Fd, Ferredoxin; GPX, glutathione peroxidase; GR, glutathione reductase; GSH, reduced glutathione; GSSG, oxidized glutathione; H2O2, hydrogen peroxide; hemeCAT, heme catalase; MDHA, monodehydroascorbate; MDHAR, monodehydroascorbate reductase; MSR, sulfoxide reductase; 1O2, singlet oxygen; O2, oxygen; O2−, superoxide anion; OH•, hydroxyl radical; PC, plastocyanin; Prx, Trx-dependent peroxidase; PS II, photosystem II; ROS, reactive oxygen species; γ-TMT, γ-tocopherol methyltransferase; Trx-Ox, oxidized thioredoxin; Trx-Red, reduced thioredoxin; TrxR, thioredoxin reductase.

Candidate Homo sapiens genes, from OCR of the figure and alias matching: CAT, PC, PRX
